Pathway figure: Mitochondrial Calcium Disorder Affects Early Embryonic Development in Mice through Regulating the ERK/MAPK Pathway
Paper: Mitochondrial Calcium Disorder Affects Early Embryonic Development in Mice through Regulating the ERK/MAPK Pathway. Luyao Zhang, et al. Oxid Med Cell Longev. 2022;2022:8221361. PMC9142297, F8

Caption: Model for [Ca2+]mt disorder and abnormal MAPK activity in MII oocytes and early blastocysts. Oocytes with damaged mitochondrial function show [Ca2+]mt disorder, followed by a decline in cytosolic ATP level. In consequence, MAPK signaling is upregulated by [Ca2+]mt overload or downregulated by [Ca2+]mt defection. Overactivation and suppression of MAPK in GV oocytes both hinder the resumption of meiosis. In addition, epigenetic inheritance is damaged by ATP defection and abnormal MAPK activities, leading to an impaired early embryonic development. These observations implicate that [Ca2+]mt homeostasis is critical for early embryonic development in mice.
